activating transcription factor 7
KEGG ortholog K09045
Symbol: ATF7, ATFA

## Genes in model organisms
  Homo sapiens (human): ATF7, ATF7-NPFF
  Mus musculus (house mouse): Atf7
